Caption: Comparison of the pheromone signaling pathways in S. cerevisiae and C. albicans. (A) The pheromone signaling pathway in S. cerevisiae. (B) The pheromone signaling pathway in C. albicans. Mating pheromone binds to its receptor and activates the Ste20-Ste11-Ste7-Fus3 kinase cascade in S. cerevisiae and the Cst20-Ste11-Hst7-Cek1/Cek2 kinase cascade in C. albicans. The Ste12 (Cph1 in C. albicans) transcription factor, downstream of the MAPK pathway, is then phosphorylated and activates the expression of mating-associated genes
Paper: Genetic and environmental control of parasexual reproduction in the pathogenic Candida species. Chengjun Cao, et al. Microbiol Mol Biol Rev. 2025 Dec 18;89(4). PMC12713413, F3
Pathway figure: Comparison of the pheromone signaling pathways in S
